# L-glutamate:[acyl-carrier protein] ligase (ADP-forming)
KEGG reaction R08905

Equation
ATP + L-Glutamate + Acyl-carrier protein <=> ADP + Orthophosphate + gamma-L-Glutamyl-[acp]

Compounds
* ATP (C00002, C10H16N5O13P3)
* ADP (C00008, C10H15N5O10P2)
* Orthophosphate (C00009, H3PO4)
* L-Glutamate (C00025, C5H9NO4)
* Acyl-carrier protein (C00229, HSR)
* gamma-L-Glutamyl-[acp] (C18006, C5H8NO3SR)

Substrate-product pairs
* ATP / ADP (RC00002)
* L-Glutamate / gamma-L-Glutamyl-[acp] (RC00014)
* Acyl-carrier protein / gamma-L-Glutamyl-[acp] (RC00039)

Pathways
* Neomycin, kanamycin and gentamicin biosynthesis (map00524)
* Biosynthesis of secondary metabolites (map01110)

Enzymes
* [butirosin acyl-carrier protein]---L-glutamate ligase (EC 6.2.1.39)

Orthologs
* [BtrI acyl-carrier protein]--L-glutamate ligase (btrJ, K13559)

Cross-references
* RHEA: 53951
